ADGRL2
Organism: Homo sapiens
Protein name: Adhesion G protein-coupled receptor L2

Ligands in cell-cell communication lists:
- TENM2 (Teneurin-2): listed by CellChatDB v2, CellPhoneDB v5, ConnectomeDB2025, ICELLNET v2, OmniPath ligrecextra; ADGRL signalling; cell-cell contact; Signaling by Teneurin; ligand-receptor; Adhesion GPCR; inferred from the human pair; PMID 25728924, 34022279, 27091502, 35907405, 29100073, 31354411, 24273166
- TENM4 (Teneurin-4): listed by CellChatDB v2, CellPhoneDB v5, ConnectomeDB2025, ICELLNET v2, OmniPath ligrecextra; ADGRL signalling; cell-cell contact; Signaling by Teneurin; ligand-receptor; Adhesion GPCR; inferred from the human pair; PMID 25728924, 34022279, 27091502, 35907405, 29100073, 31354411, 24273166
- FLRT3 (Leucine-rich repeat transmembrane protein FLRT3): listed by CellChatDB v2, CellPhoneDB v5, ICELLNET v2, OmniPath ligrecextra; ADGRL signalling; cell-cell contact; Signaling by Fibronectin; ligand-receptor; Adhesion GPCR; PMID 25728924, 34022279, 27091502, 35907405, 29100073, 31354411, 24273166
- TENM1 (Teneurin-1): listed by CellChatDB v2, CellPhoneDB v5, ICELLNET v2, OmniPath ligrecextra; ADGRL signalling; cell-cell contact; Signaling by Teneurin; ligand-receptor; Adhesion GPCR; PMID 25728924, 34022279, 27091502, 35907405, 29100073, 31354411, 24273166
- TENM3 (Teneurin-3): listed by CellChatDB v2, CellPhoneDB v5, ICELLNET v2, OmniPath ligrecextra; ADGRL signalling; cell-cell contact; Signaling by Teneurin; ligand-receptor; Adhesion GPCR; PMID 25728924, 34022279, 27091502, 35907405, 29100073, 31354411, 24273166
- SHANK1 (SH3 and multiple ankyrin repeat domains protein 1): listed by CellTalkDB, LRdb, OmniPath ligrecextra; PMID 26198319, 32196115, 10964907
- FLRT2 (Leucine-rich repeat transmembrane protein FLRT2): listed by CellChatDB v2, ConnectomeDB2025; ADGRL signalling; cell-cell contact; PMID 25728924, 34022279, 27091502, 35907405, 34581723
- TENM2+FLRT3: listed by CellChatDB v2, CellPhoneDB v5; ADGRL signalling; cell-cell contact; Signaling by Fibronectin; ligand-receptor; PMID 25728924, 34022279, 27091502, 35907405
- FLRT1 (Leucine-rich repeat transmembrane protein FLRT1): listed by CellChatDB v2; ADGRL signalling; cell-cell contact; PMID 25728924, 34022279, 27091502, 35907405
- Glycerol: listed by MetaLinksDB; metabolite binding; score 927
- SHANK2 (SH3 and multiple ankyrin repeat domains protein 2): listed by Cellinker (via LIANA)
- Sulfate: listed by MetaLinksDB; metabolite binding; score 927